L-Rha-beta-(1,6)-Glc-beta-(1,6)-Glc-alpha-(1,4)-GlcA-beta-(1,2)-D-Man-alpha-(1,3)-D-Glc-beta-(1,4)-Glc-alpha-1-diphosphoundecaprenol (cpd23580) in ModelSEED biochemistry

formula C97H157O42P2, charge -3, mass 2058.0; SMILES C/C=C(/C)CC/C=C(/C)CC/C=C(/C)CC/C=C(/C)CC/C=C(/C)CC/C=C(/C)CC/C=C(/C)CC/C=C(/C)CC/C=C(\C)CC/C=C(\C)CC/C=C(\C)COP(=O)([O-])OP(=O)([O-])O[C@H]1O[C@H](CO)[C@@H](O[C@@H]2O[C@H](CO)[C@@H](O)[C@H](O[C@H]3O[C@H](CO)[C@@H](O)[C@H](O)[C@@H]3O[C@@H]3O[C@H](C(=O)[O-])[C@@H](O[C@H]4O[C@H](CO[C@@H]5O[C@H](CO[C@@H]6O[C@@H](C)[C@H](O)[C@@H](O)[C@H]6O)[C@@H](O)[C@H](O)[C@H]5O)[C@@H](O)[C@H](O)[C@H]4O)[C@H](O)[C@H]3O)[C@H]2O)[C@H](O)[C@H]1O; InChIKey ZYAVUDWTGZDSHW-XYKKTBAXSA-K

Synonyms: L-Rha-beta-(1,6)-Glc-beta-(1,6)-Glc-alpha-(1,4)-GlcA-beta-(1,2)-D-Man-alpha-(1,3)-D-Glc-beta-(1,4)-Glc-alpha-PP-Und; beta-L-rhamnosyl-(1,6)-beta-D-glucosyl-(1,6)-alpha-D-glucosyl-(1,2)-beta-D-glucuronate-(1,2)-alpha-D-mannosyl-(1,3)-beta-D-glucosyl-(1,4)-alpha-D-glucosyl-diphosphoundecaprenol

MetaCyc CPD-12786

Formed in:
- dTDP-rhamnose + Glc-beta-(1,6)-Glc-alpha-(1,4)-GlcA-beta-(1,2)-D-Man-alpha-(1,3)-D-Glc-beta-(1,4)-Glc-alpha-1-diphosphoundecaprenol <=> H+ + dTDP + L-Rha-beta-(1,6)-Glc-beta-(1,6)-Glc-alpha-(1,4)-GlcA-beta-(1,2)-D-Man-alpha-(1,3)-D-Glc-beta-(1,4)-Glc-alpha-1-diphosphoundecaprenol (rxn22158)
Consumed in:
- Acetyl-CoA + L-Rha-beta-(1,6)-Glc-beta-(1,6)-Glc-alpha-(1,4)-GlcA-beta-(1,2)-D-Man-alpha-(1,3)-D-Glc-beta-(1,4)-Glc-alpha-1-diphosphoundecaprenol <=> CoA + L-Rha-beta-(1,6)-Glc-beta-(1,6)-Glc-alpha-(1,4)-GlcA-beta-(1,2)-NAc-D-Man-alpha-(1,3)-D-Glc-beta-(1,4)-Glc-alpha-1-diphosphoundecaprenol (rxn22159)